Pathway figure: Hypothetical driver pathways for BRCA carcinogenesis and progression
Paper: Discovery of cancer common and specific driver gene sets. Junhua Zhang, et al. Nucleic Acids Res. 2017 Jun 2;45(10):e86-e86. PMC5449640, F5
Automatic matches of the figure's words to Homo sapiens gene names (unchecked): BRCA2, ATM, RAD51, CASP8, CDH1, CTNNB1, FAS, PIK3CA, AKT1, TP53, PIK3R1, IFNA6, TNXB, LPA, ERBB2, CDKN1B, FGFR2, GATA3, MAPK14, FGFR3, MAP3K1, KRAS, MAP2K4, NF1, ARID1A

Caption: Hypothetical driver pathways for BRCA carcinogenesis and progression. It is inferred based on the common driver gene sets between BRCA and other eight cancer types. The dotted arrows denote indirect effects, and a line represents a known interaction between them or occurrence of the mutations in a known signaling pathway. The ComMDP discovered genes are in red.
